Chang2010_Reduced_Kidney_FBA (BioModels MODEL1011080004): Glutamate metabolism
Organism: Homo sapiens
5 reactions and 4 genes.

- 2-Oxoglutarate + L-Alanine <=> L-Glutamate + Pyruvate in the cytoplasm. L-alaninetransaminase (EC 2.6.1.2), encoded by GPT.
- L-Glutamate + H+ => 4-Aminobutanoate + CO2 in the cytoplasm. GlutamateDecarboxylase (EC 4.1.1.15), encoded by (GAD1) or (GAD1).
- 1-Pyrroline-5-carboxylate + 2 H2O + NAD+ => L-Glutamate + H+ + NADH in the mitochondrion. 1-pyrroline-5-carboxylatedehydrogenase,mitochondrial (EC 1.2.1.88, 1.5.1.12), encoded by (ALDH4A1) or (ALDH4A1).
- L-Glutamate + H2O + NAD+ <=> 2-Oxoglutarate + H+ + NADH + Ammonium in the mitochondrion. glutamatedehydrogenase(NAD)(mitochondrial), encoded by GLUD1.
- L-Glutamate + H2O + NADP+ <=> 2-Oxoglutarate + H+ + NADPH + Ammonium in the mitochondrion. glutamatedehydrogenase(NADP),mitochondrial (EC 1.4.1.13, 1.4.1.3, 1.4.1.4), encoded by GLUD1.